MNXR132424: reaction in the MetaNetX namespace

Reaction: Lys-Pro-Ala-Glu-Phe + Phe(NO2)-Ala-Leu = Lys-Pro-Ala-Glu-Phe-Phe(NO2)-Ala-Leu + H2O
Not balanced or not checked.
Compounds:
- Lys-Pro-Ala-Glu-Phe (MNXM168271; sabiorkM:29572)
- Phe(NO2)-Ala-Leu (MNXM168849; sabiorkM:29571)
- Lys-Pro-Ala-Glu-Phe-Phe(NO2)-Ala-Leu (MNXM168272; sabiorkM:29573)
- H2O (WATER; mnx:WATER), H2O, charge 0, SMILES [H]O[H]
EC numbers: 3.4.23

The same reaction in each source database:
- SABIO-RK 13881: H2O + Lys-Pro-Ala-Glu-Phe-Phe(NO2)-Ala-Leu = Phe(NO2)-Ala-Leu + Lys-Pro-Ala-Glu-Phe
